Relations of Homo sapiens PPIAP11 in Comparative Toxicogenomics Database, through Pathway Commons

PPIAP11 is affected by sodium arsenite [PMID 34032870].